Organism: Homo sapiens

Regulation collected from pathway and interaction resources:
- GLI1 (Transcription activator GLI1) induces transcription of [this gene product] [ExTRI, NTNU.Curated, Pavlidis2021; PMID 18231642]
- NEUROG3 (Neurogenin-3) induces transcription of [this gene product] [GEREDB, SIGNOR; PMID 19028584]
- Binding partners, no direction known: CSRP3 [HPRD, SPIKE; PMID 12878195, 16189514]; LMO2 [HPRD, SPIKE; PMID 12878195, 16189514]

Intercellular roles and location: intracellular

Target: NHLH1
Identifier: Q02575
Protein name: Helix-loop-helix protein 1